Measured equilibrium constants and enthalpies of enzyme-catalysed reactions
,-trehalose 6-phosphate(aq) + orthophosphate(aq) =-D-glucose 1-phosphate(aq) + D-glucose 6-phosphate(aq)
  01AND/LEV Method: chromatography.
  - K' 0.032, T 308.15 K, pH 7, rating B
  - K' 0.026, T 308.15 K, pH 6.3, rating B

Thermodynamics of the reactions of trehalose-6-phosphate phosphorylase (EC 2.4.1.216), NIST TECRDB.